MNXR183264: reaction in the MetaNetX namespace

Reaction: GDP (MNXM1103285) + (Man)5(Ser/Thr)1 (MNXM174103) = GDP-alpha-D-mannose (MNXM1104188) + (Man)4(Ser/Thr)1 (MNXM174102)
Not balanced or not checked.

The same reaction in each source database:
- ModelSEED rxn39944: GDP-mannose + (Man)4(Ser/Thr)1 = GDP + (Man)5(Ser/Thr)1
